Signed pathway graph from Reactome. Organism: Homo sapiens.

- ATP activates or gives rise to (+) ADP; Active TrkA receptor:Phospho-ARMS:Crk complex
- Active TrkA:Phospho-ARMS:Crk:C3G:Rap1:Phospho-B-Raf complex is a complex of Active TrkA:Phospho-ARMS:Crk:C3G:Rap1-GTP complex, B-Raf complex
- YWHAB is released or formed from Active TrkA:Phospho-ARMS:Crk:C3G:Rap1-GTP complex, B-Raf complex
- GTP activates or gives rise to (+) GDP; Rap1-GTP
- Rap1-GDP activates or gives rise to (+) GDP; Rap1-GTP
- Active TrkA receptor:ARMS:Crk complex is a complex of Activated TrkA receptor complex, ARMS:Crk
- Active TrkA receptor:ARMS:Crk complex activates or gives rise to (+) ADP; Active TrkA receptor:Phospho-ARMS:Crk complex
- Active TrkA receptor:Frs2 complex activates or gives rise to (+) Active TrkA receptor:Phospho-ARMS:Crk complex
- Active TrkA receptor:Phospho-ARMS:Crk:C3G complex is a complex of Active TrkA receptor:Phospho-ARMS:Crk complex, C3G
- Active TrkA receptor:Phospho-ARMS:Crk:C3G complex activates or gives rise to (+) Rap1-GTP

Genes (2): RAPGEF1, YWHAB

Pathway: ARMS-mediated activation